Curated chemical-gene interactions, Comparative Toxicogenomics Database
Organism: Rattus norvegicus

The compound results in increased expression of mRNA:
- Cyp1a1, Cyp1b1 (PMID 25654323)

The compound results in increased activity of protein:
- Ahr (PMID 11339718)

The compound results in increased expression of protein:
- Cyp1a1 (PMID 25654323)

The compound results in decreased activity of protein:
- Cyp1a2 (PMID 15659567)

Interactions in context:
- [3,4,5,3',4'-pentachlorobiphenyl co-treated with the compound co-treated with Dibenzofurans, Polychlorinated co-treated with Polychlorinated Dibenzodioxins] results in decreased expression of ACOT5 mRNA (PMID 30744511)
- [3,4,5,3',4'-pentachlorobiphenyl co-treated with the compound co-treated with Dibenzofurans, Polychlorinated co-treated with Polychlorinated Dibenzodioxins] results in decreased expression of ADTRP mRNA (PMID 30744511)
- the compound binds to and results in increased activity of AHR protein (PMID 12850102)
- [3,4,5,3',4'-pentachlorobiphenyl co-treated with the compound co-treated with Dibenzofurans, Polychlorinated co-treated with Polychlorinated Dibenzodioxins] results in decreased expression of AHSP mRNA (PMID 30744511)
- [3,4,5,3',4'-pentachlorobiphenyl co-treated with the compound co-treated with Dibenzofurans, Polychlorinated co-treated with Polychlorinated Dibenzodioxins] results in decreased expression of AKR1C1 mRNA (PMID 30744511)
- [3,4,5,3',4'-pentachlorobiphenyl co-treated with the compound co-treated with Dibenzofurans, Polychlorinated co-treated with Polychlorinated Dibenzodioxins] results in decreased expression of AKR1C12 mRNA (PMID 30744511)
- [3,4,5,3',4'-pentachlorobiphenyl co-treated with the compound co-treated with Dibenzofurans, Polychlorinated co-treated with Polychlorinated Dibenzodioxins] results in decreased expression of AKR1C2 mRNA (PMID 30744511)
- [3,4,5,3',4'-pentachlorobiphenyl co-treated with the compound co-treated with Dibenzofurans, Polychlorinated co-treated with Polychlorinated Dibenzodioxins] results in decreased expression of ALDH1A7 mRNA (PMID 30744511)
- [3,4,5,3',4'-pentachlorobiphenyl co-treated with the compound co-treated with Dibenzofurans, Polychlorinated co-treated with Polychlorinated Dibenzodioxins] results in increased expression of ASCL5 mRNA (PMID 30744511)
- [3,4,5,3',4'-pentachlorobiphenyl co-treated with the compound co-treated with Dibenzofurans, Polychlorinated co-treated with Polychlorinated Dibenzodioxins] results in increased expression of CASP12 mRNA (PMID 30744511)
- [3,4,5,3',4'-pentachlorobiphenyl co-treated with the compound co-treated with Dibenzofurans, Polychlorinated co-treated with Polychlorinated Dibenzodioxins] results in decreased expression of CFAP95 mRNA (PMID 30744511)
- [3,4,5,3',4'-pentachlorobiphenyl co-treated with the compound co-treated with Dibenzofurans, Polychlorinated co-treated with Polychlorinated Dibenzodioxins] results in increased expression of CIB2 mRNA (PMID 30744511)
- [3,4,5,3',4'-pentachlorobiphenyl co-treated with the compound co-treated with Dibenzofurans, Polychlorinated co-treated with Polychlorinated Dibenzodioxins] results in decreased expression of CLDN1 mRNA (PMID 30744511)
- [3,4,5,3',4'-pentachlorobiphenyl co-treated with the compound co-treated with Dibenzofurans, Polychlorinated co-treated with Polychlorinated Dibenzodioxins] results in decreased expression of COMT mRNA (PMID 30744511)
- [3,4,5,3',4'-pentachlorobiphenyl co-treated with the compound co-treated with Dibenzofurans, Polychlorinated co-treated with Polychlorinated Dibenzodioxins] results in increased expression of CPN2 mRNA (PMID 30744511)
- [3,4,5,3',4'-pentachlorobiphenyl co-treated with the compound co-treated with Dibenzofurans, Polychlorinated co-treated with Polychlorinated Dibenzodioxins] results in increased expression of CYP1A1 mRNA (PMID 30744511)
- [Tetrachlorodibenzodioxin co-treated with the compound] results in increased expression of CYP1A1 protein (PMID 11339718)
- [3,4,5,3',4'-pentachlorobiphenyl co-treated with the compound co-treated with Dibenzofurans, Polychlorinated co-treated with Polychlorinated Dibenzodioxins] results in increased expression of CYP4A2 mRNA (PMID 30744511)
- [3,4,5,3',4'-pentachlorobiphenyl co-treated with the compound co-treated with Dibenzofurans, Polychlorinated co-treated with Polychlorinated Dibenzodioxins] results in increased expression of ESM1 mRNA (PMID 30744511)
- [3,4,5,3',4'-pentachlorobiphenyl co-treated with the compound co-treated with Dibenzofurans, Polychlorinated co-treated with Polychlorinated Dibenzodioxins] results in decreased expression of FAM13A mRNA (PMID 30744511)
- [3,4,5,3',4'-pentachlorobiphenyl co-treated with the compound co-treated with Dibenzofurans, Polychlorinated co-treated with Polychlorinated Dibenzodioxins] results in decreased expression of GNG13 mRNA (PMID 30744511)
- [3,4,5,3',4'-pentachlorobiphenyl co-treated with the compound co-treated with Dibenzofurans, Polychlorinated co-treated with Polychlorinated Dibenzodioxins] results in increased expression of HAMP mRNA (PMID 30744511)
- [3,4,5,3',4'-pentachlorobiphenyl co-treated with the compound co-treated with Dibenzofurans, Polychlorinated co-treated with Polychlorinated Dibenzodioxins] results in decreased expression of HBA-A3 mRNA (PMID 30744511)
- [3,4,5,3',4'-pentachlorobiphenyl co-treated with the compound co-treated with Dibenzofurans, Polychlorinated co-treated with Polychlorinated Dibenzodioxins] results in increased expression of HRASLS mRNA (PMID 30744511)
- [3,4,5,3',4'-pentachlorobiphenyl co-treated with the compound co-treated with Dibenzofurans, Polychlorinated co-treated with Polychlorinated Dibenzodioxins] results in increased expression of NAT8 mRNA (PMID 30744511)
- [3,4,5,3',4'-pentachlorobiphenyl co-treated with the compound co-treated with Dibenzofurans, Polychlorinated co-treated with Polychlorinated Dibenzodioxins] results in increased expression of NAT8F2 mRNA (PMID 30744511)
- [3,4,5,3',4'-pentachlorobiphenyl co-treated with the compound co-treated with Dibenzofurans, Polychlorinated co-treated with Polychlorinated Dibenzodioxins] results in decreased expression of PGPEP1 mRNA (PMID 30744511)
- [3,4,5,3',4'-pentachlorobiphenyl co-treated with the compound co-treated with Dibenzofurans, Polychlorinated co-treated with Polychlorinated Dibenzodioxins] results in increased expression of RGS4 mRNA (PMID 30744511)
- [3,4,5,3',4'-pentachlorobiphenyl co-treated with the compound co-treated with Dibenzofurans, Polychlorinated co-treated with Polychlorinated Dibenzodioxins] results in increased expression of SLC35C2 mRNA (PMID 30744511)
- [3,4,5,3',4'-pentachlorobiphenyl co-treated with the compound co-treated with Dibenzofurans, Polychlorinated co-treated with Polychlorinated Dibenzodioxins] results in decreased expression of TMEM150C mRNA (PMID 30744511)
- [3,4,5,3',4'-pentachlorobiphenyl co-treated with the compound co-treated with Dibenzofurans, Polychlorinated co-treated with Polychlorinated Dibenzodioxins] results in decreased expression of TPT1 mRNA (PMID 30744511)
- [3,4,5,3',4'-pentachlorobiphenyl co-treated with the compound co-treated with Dibenzofurans, Polychlorinated co-treated with Polychlorinated Dibenzodioxins] results in decreased expression of UGT2B mRNA (PMID 30744511)

Compound: 3,4,5,3',4',5'-hexachlorobiphenyl (MeSH C027309)
